# Surotomycin (USAN/INN)
KEGG drug D10380

Properties
  Formula: C77H101N17O26
  Exact mass: 1679.7104
  Mol weight: 1680.72

Efficacy
  Antibacterial

Interactions
  Drug interaction

Class
  Antibacterial
  DG01579  Polypeptide antibiotic

Classification
  Drug groups > Antibacterial > DG01579  Polypeptide antibiotic
  Antimicrobials > Antibacterials > Cell membrane function inhibitor > Polypeptide

Comment
  Polypeptide

Cross-references
  CAS: 1233389-51-9
  PubChem: 172232473
